Automatic matches of the figure's words to Homo sapiens gene names (unchecked): ACY1, PEPC, PC
Automatic matches of the figure's words to Mus musculus gene names (unchecked): oh, Acy1, Tag, Pepc, pc, Ps

Caption: Lipid synthesis in yeast. The pathways shown for the synthesis of TAG and phospholipids include the relevant steps discussed in this review. PAP (highlighted in blue) catalyzes the dephosphorylation of PA to form DAG in the penultimate step in TAG synthesis. The PAP substrate PA and product DAG are utilized for the synthesis of phospholipids via the CDP-DAG pathway and Kennedy pathway, respectively. Gro-3-P, glycerol-3-phosphate; LysoPA, lysophosphatidate; PA, phosphatidate; DAG, diacylglycerol; TAG, triacylglycerol; CDP-DAG, CDP-diacylglycerol; PI, phosphatidylinositol; PS, phosphatidylserine; PC, phosphatidylcholine; PE, phosphatidylethanolamine; PG, phosphatidylglycerol; CL, cardiolipin.
Paper: Phosphatidate Phosphatase, a Key Regulator of Lipid Homeostasis. Florencia Pascual, et al. Biochim Biophys Acta. ;1831(3):514-522. PMC3549317, F1
Pathway figure: Lipid synthesis in yeast
